Organism: Salmonella enterica subsp. enterica serovar Typhimurium str. LT2
Source: CollecTF

Activated targets (27):
- prpB (STM0368), putative carboxyphosphonoenolpyruvate mutase: site TGGCATAGCCTTTGCTTT at NC_003197.1:417914-417931, ChIP-chip, DNA-array expression analysis, PSSM site search, PMID 24007446
- clpP (STM0448), proteolytic subunit of clpA-clpP ATP-dependent serine protease: site TGTCACGTATTTTGCATG at NC_003197.1:503028-503045, ChIP-chip, PSSM site search, PMID 24007446
- glnK (STM0462), regulatory protein P-II 2: site TGGCACATCCTTTGCAAT at NC_003197.1:520445-520462, Beta-gal reporter assay, ChIP-chip, DNA-array expression analysis, PSSM site search, PMID 24007446
- STM0577, putative transport protein, PTS system: site TGGCACGCCGTTTGCCAT at NC_003197.1:636866-636883, ChIP-chip, DNA-array expression analysis, PSSM site search, PMID 24007446
- STM0649 (STM0649.S), putative hydrolase N-terminus: site TGGCACGCCTTTTGATTA at NC_003197.1:711945-711962, ChIP-chip, DNA-array expression analysis, PSSM site search, PMID 24007446
- gltI (STM0665), glutamate/aspartate transporter: site TGGCACGTCTATTGCTTT at NC_003197.1:730090-730107, ChIP-chip, DNA-array expression analysis, PSSM site search, PMID 24007446
- glnH (STM0830), glutamine high-affinity transporter: site TGGCATGATTTTTTCATT at NC_003197.1:897062-897079, ChIP-chip, DNA-array expression analysis, PSSM site search, PMID 24007446
- yeaG (STM1285), putative Ser protein kinase: site TGGCATGAGAGTTGCTTT at NC_003197.1:1363867-1363884, ChIP-chip, DNA-array expression analysis, PSSM site search, PMID 24007446
- astC (STM1303), succinylornithine transaminase: site TGGCACGAATGCTGCAAT at NC_003197.1:1382105-1382122, ChIP-chip, DNA-array expression analysis, PSSM site search, PMID 24007446
- pspA (STM1690), phage shock protein: site TGGCACGCAAATTGTATT at NC_003197.1:1782469-1782486, ChIP-chip, DNA-array expression analysis, PSSM site search, PMID 24007446
- argT (STM2355), lysine/arginine/ornithine transport protein: site TGGCATAAGACCTGCATG at NC_003197.1:2466359-2466376, ChIP-chip, DNA-array expression analysis, PSSM site search, PMID 24007446
- STM2360, putative diaminopimelate decarboxylase: site TGGCATGCCTTTTGCTTT at NC_003197.1:2472714-2472731, ChIP-chip, DNA-array expression analysis, PSSM site search, PMID 24007446
- proV (STM2809), glycine/betaine/proline transport protein: site TGGCATGAATATTGCGAG at NC_003197.1:2955822-2955839, ChIP-chip, PSSM site search, PMID 24007446
- STM2840, putative flavoprotein: site TGGCACACTAGCTGCAAT at NC_003197.1:2985009-2985026, ChIP-chip, DNA-array expression analysis, PSSM site search, PMID 24007446
- hydN (STM2843), electron transport protein (FeS center) from formate to hydrogen: site TGGCACGATTCGTGTATA at NC_003197.1:2990704-2990721, ChIP-chip, DNA-array expression analysis, PSSM site search, PMID 24007446
- hycA (STM2853), transcriptional repressor of hyc and hyp operons: site TGGCATGGAAAATGCTTA at NC_003197.1:2999622-2999639, ChIP-chip, DNA-array expression analysis, PSSM site search, PMID 24007446
- hypA (STM2854), guanine-nucleotide binding protein in formate-hydrogenlyase system: site TGGCATAAATATTGCTTT at NC_003197.1:2999753-2999770, ChIP-chip, DNA-array expression analysis, PSSM site search, PMID 24007446
- STM3521, putative ribonucleoprotein related-protein: site TGGCACGCTGGTTGCAAT at NC_003197.1:3684717-3684734, Beta-gal reporter assay, ChIP-chip, DNA-array expression analysis, PSSM site search, PMID 24007446
- rpoH (STM3568), sigma 32: site TGGCACGGTTGTTGCTCG at NC_003197.1:3736819-3736836, ChIP-chip, DNA-array expression analysis, PSSM site search, PMID 24007446
- STM3772, putative phosphotransferase system enzyme IIA: site TGGCACAACCTTTGCTCT at NC_003197.1:3972467-3972484, ChIP-chip, DNA-array expression analysis, PSSM site search, PMID 24007446
- glnA (STM4007), glutamine synthetase: site TGGCACAGATTTCGCTTT at NC_003197.1:4217093-4217110, ChIP-chip, DNA-array expression analysis, PSSM site search, PMID 24007446
- zraP (STM4172), zinc-resistance associated protein: site TGGCACGGAAGATGCAAG at NC_003197.1:4388217-4388234, ChIP-chip, PSSM site search, PMID 24007446
- hydH (STM4173), sensory kinase in two component regulatory system with HydG: site TGGCATGATCTCTGCTTA at NC_003197.1:4388385-4388402, ChIP-chip, DNA-array expression analysis, PSSM site search, PMID 24007446
- yjbO (STM4244), putative inner membrane protein: site TGGCATGATTTTTGTAAG at NC_003197.1:4465042-4465059, ChIP-chip, DNA-array expression analysis, PSSM site search, PMID 24007446
- fdhF (STM4285), formate dehydrogenase: site TGGCATAAAACATGCATA at NC_003197.1:4527547-4527564, ChIP-chip, DNA-array expression analysis, PSSM site search, PMID 24007446
- yjeB (STM4367), putative negative regulator: site TGGCAGATATTTTGCTTG at NC_003197.1:4610407-4610424, ChIP-chip, PSSM site search, PMID 24007446
- STM4535, putative PTS permease: site TGGCACGCCGCTTGCTCT at NC_003197.1:4794881-4794898, ChIP-chip, DNA-array expression analysis, PSSM site search, PMID 24007446

Regulon: RpoN regulon
Regulator gene: P26979, sigma 54
